3-((3-trifluoromethyl)phenyl)-5-((3-carboxyphenyl)methylene)-2-thioxo-4-thiazolidinone
Canis lupus familiaris, Comparative Toxicogenomics Database, MeSH C482900

3-((3-trifluoromethyl)phenyl)-5-((3-carboxyphenyl)methylene)-2-thioxo-4-thiazolidinone results in decreased activity of protein:
- CFTR (PMID 15496164)
